Minimal PKS engineering strategies for the production of aromatic polyketides
Metabolic Engineering and Synthetic Biology Approaches for the Heterologous Production of Aromatic Polyketides. Dongsoo Yang, et al. Int J Mol Sci. 2023 May;24(10). PMC10219323, F1

Minimal PKS engineering strategies for the production of aromatic polyketides. (A) Reconstruction of a fungal type II PKS into a synthetic PKS in bacteria for producing aromatic polyketides. (B) Overexpression of sigma factor σ54 to enhance oxyB transcript level, followed by increased production of oxytetracycline in E. coli. (C) Phylogenetic analysis-assisted plug-and-play modes of minimal PKS construction for aromatic polyketide production. (D) Combinatorial application of homology modeling and docking simulation of bottleneck enzymes to construct a novel carminic acid biosynthetic pathway in E. coli. (E) Translational-coupling of alpA and alpB genes to produce soluble forms of minimal PKS followed by increased production of C20 and C24 polyketides

Candidate Homo sapiens genes, from OCR of the figure and alias matching: CLC, CLCF1, SAT1, NDUFAB1, CPAT1, ACAT1, MAT1A, EPCAM, CYP19A1, CYCS, OPRD1, TP53INP2, ATXN3
